Regulon: NagR regulon
Organism: Shewanella sp MR-4
Source: RegPrecise 3
Regulator type: Transcription factor
Regulation mode: repressor
Size: 20 genes in 9 operons
Method: comparative genomics reconstruction; positions are relative to the first gene's start codon
Biological process: N-acetylglucosamine utilization
Effector: N-acetylglucosamine
Regulator family: LacI
Regulator locus tag: Shewmr4_2943
Regulog: NagR - Shewanellaceae

Regulated operons:
Operon SO0854-SO0853-SO0852-SO0851-SO0850
  Site: TATGACAACGTTGTCAAA at -91 (score 5.4)
  SO0854 (Shewmr4_0710): Type IV pilus biogenesis protein PilE
  SO0853 (Shewmr4_0709): Type IV fimbrial biogenesis protein FimT
  SO0852 (Shewmr4_0708): Type IV fimbrial biogenesis protein PilV
  SO0851 (Shewmr4_0707): prepilin-type cleavage/methylation-like protein
  SO0850 (Shewmr4_0706): Type IV fimbrial biogenesis protein PilX
Operon chiA
  Site: AATGACAACGTTGTCATT at -212 (score 6.6)
  chiA (Shewmr4_2805): Chitinase (EC 3.2.1.14)
Operon omp_nag-trpX-sapC
  Site: CATGACAGCGTTGTCATT at -74 (score 6.2)
  omp_nag (Shewmr4_2942): N-acetylglucosamine-regulated TonB-dependent outer membrane receptor
  trpX (Shewmr4_2941): Tryptophan halogenase
  sapC (Shewmr4_2940): Peptide transport system permease protein sapC (TC 3.A.1.5.5)
Operon cbp
  Site: TTTGACAACGCTGTCTTT at -300 (score 5.4)
  cbp (Shewmr4_3027): Chitn and N-acetylglucosamine-binding protein A
Operon duf81
  Site: TGTGACAACGCTGTCCTT at -68 (score 5)
  duf81 (Shewmr4_2939): protein of unknown function DUF81
Operon pilM-mcp_nag-hex
  Site: AATGACAACGCTGTCATC at -294 (score 6.4)
  pilM (Shewmr4_2938): homolog of type IV pilus assembly protein PilM
  mcp_nag (Shewmr4_2937): N-acetylglucosamine regulated methyl-accepting chemotaxis protein
  hex (Shewmr4_2936): Beta-hexosaminidase (EC 3.2.1.52)
Operon nagR
  Site: GCTGACAACGCTGTCGGC at -96 (score 5.1)
  nagR (Shewmr4_2943): Transcriptional regulator of N-acetylglucosamine utilization, LacI family
Operon nagP
  Site: AATGACAGCGTTGTCTTT at -178 (score 6.1)
  nagP (Shewmr4_2931): N-acetylglucosamine transporter, NagP
Operon nagK-nagB2-nagA-nagX
  Site: AATGACAACGCTGTCATT at -114 (score 6.4)
  nagK (Shewmr4_2935): N-acetylglucosamine kinase of eukaryotic type (EC 2.7.1.59)
  nagB2 (Shewmr4_2934): Glucosamine-6-phosphate deaminase [isomerizing], alternative (EC 3.5.99.6)
  nagA (Shewmr4_2933): N-acetylglucosamine-6-phosphate deacetylase (EC 3.5.1.25)
  nagX (Shewmr4_2932): N-acetylglucosamine related transporter, NagX
